Pathway: (R)-pantothenate biosynthesis
Organism: Yersinia pestis

Class: Cofactor biosynthesis

Sub-pathway: (R)-pantoate from 3-methyl-2-oxobutanoate
Step 1 of 2: 3-methyl-2-oxobutanoate hydroxymethyltransferase, gene panB (YPO3401), UniProt Q8ZBK8, EC 2.1.2.11
  (6R)-5,10-methylene-5,6,7,8-tetrahydrofolate + 3-methyl-2-oxobutanoate + H2O = 2-dehydropantoate + (6S)-5,6,7,8-tetrahydrofolate [RHEA:11824]
  Cofactors: Mg(2+)
  Location: Cytoplasm
  Evidence for the pathway: by sequence model
Step 2 of 2: 2-dehydropantoate 2-reductase, gene panE (YPO3171), UniProt Q8ZC51, EC 1.1.1.169
  (R)-pantoate + NADP(+) = 2-dehydropantoate + NADPH + H(+) [RHEA:16233]
  Location: Cytoplasm
  Evidence for the pathway: by similarity

Sub-pathway: beta-alanine from L-aspartate
Step 1 of 1: Aspartate 1-decarboxylase, gene panD (YPO3403), UniProt Q8ZBK6, EC 4.1.1.11
  L-aspartate + H(+) = beta-alanine + CO2 [RHEA:19497]
  Cofactors: pyruvate
  Location: Cytoplasm
  Evidence for the pathway: by sequence model

Sub-pathway: (R)-pantothenate from (R)-pantoate and beta-alanine
Step 1 of 1: Pantothenate synthetase, gene panC (YPO3402), UniProt Q8ZBK7, EC 6.3.2.1
  (R)-pantoate + beta-alanine + ATP = (R)-pantothenate + AMP + diphosphate + H(+) [RHEA:10912]
  Location: Cytoplasm
  Function: Catalyzes the condensation of pantoate with beta-alanine in an ATP-dependent reaction via a pantoyl-adenylate intermediate.
  Evidence for the pathway: by sequence model
